Pathway: IMP biosynthesis via de novo pathway
Organism: Syntrophomonas wolfei subsp. wolfei (strain DSM 2245B / Goettingen)

Class: Purine metabolism

Sub-pathway: 5-amino-1-(5-phospho-D-ribosyl)imidazole from N(2)-formyl-N(1)-(5-phospho-D-ribosyl)glycinamide
Step 2 of 2: Phosphoribosylformylglycinamidine cyclo-ligase, gene purM (Swol_1777), UniProt Q0AW29, EC 6.3.3.1
  2-formamido-N(1)-(5-O-phospho-beta-D-ribosyl)acetamidine + ATP = 5-amino-1-(5-phospho-beta-D-ribosyl)imidazole + ADP + phosphate + H(+) [RHEA:23032]
  Location: Cytoplasm
  Evidence for the pathway: by sequence model

Sub-pathway: 5-formamido-1-(5-phospho-D-ribosyl)imidazole-4-carboxamide from 5-amino-1-(5-phospho-D-ribosyl)imidazole-4-carboxamide (10-formyl THF route)
Step 1 of 1: Bifunctional purine biosynthesis protein PurH, gene purH (Swol_1775), UniProt Q0AW31, EC 2.1.2.3, 3.5.4.10
  (6R)-10-formyltetrahydrofolate + 5-amino-1-(5-phospho-beta-D-ribosyl)imidazole-4-carboxamide = 5-formamido-1-(5-phospho-D-ribosyl)imidazole-4-carboxamide + (6S)-5,6,7,8-tetrahydrofolate [RHEA:22192]
  IMP + H2O = 5-formamido-1-(5-phospho-D-ribosyl)imidazole-4-carboxamide [RHEA:18445]
  Evidence for the pathway: by sequence model

Sub-pathway: IMP from 5-formamido-1-(5-phospho-D-ribosyl)imidazole-4-carboxamide
Step 1 of 1: Bifunctional purine biosynthesis protein PurH, gene purH (Swol_1775), UniProt Q0AW31, EC 2.1.2.3, 3.5.4.10
  (6R)-10-formyltetrahydrofolate + 5-amino-1-(5-phospho-beta-D-ribosyl)imidazole-4-carboxamide = 5-formamido-1-(5-phospho-D-ribosyl)imidazole-4-carboxamide + (6S)-5,6,7,8-tetrahydrofolate [RHEA:22192]
  IMP + H2O = 5-formamido-1-(5-phospho-D-ribosyl)imidazole-4-carboxamide [RHEA:18445]
  Evidence for the pathway: by sequence model
